A compound

## Properties
* Formula: C18H32O16
* Exact mass: 504.1690
* Mol weight: 504.44

## Reactions
* Stachyose + H2O <=> this compound + D-Fructose (R03635, EC 3.2.1.26)
* this compound + H2O <=> D-Galactose + Melibiose (R05549, EC 3.2.1.22)

## Pathways
* Galactose metabolism (map00052)
* Metabolic pathways (map01100)

This compound is D-Gal alpha 1->6D-Gal alpha 1->6D-Glucose.
KEGG compound C05404
Also called: D-Gal-alpha1->6D-Gal-alpha1->6D-Glucose; Manninotriose

## Comment
* Same as: G00501

## Cross-references
* CAS: 13382-86-0
* PubChem: 7771
* ChEBI: 27387 31005
* J-GLOBAL: J396.387J
